Possible Homo sapiens genes, matched automatically to the figure's text: XDH, TF, MOCS3, MBIP, SUOX, APP, MOCS2

Caption: MOCS2 translationally responds to inflammation, DNA alkylation signaling, and nutritionally challenging environments (e.g., limited acetyl-CoA and sulfur amino acids). MPTAC regulates sulfur amino acid catabolism in which SUOX catalyzes the oxidation of sulfite, which contains a sulfite ion (SO32−), to sulfate (SO42−) in the terminal step. This prevents accumulation of toxic sulfite and ROS generated from disordered sulfur amino acid catabolism. XDH activity requires Moco. XDH is converted into XO in the inflammatory environment. Increased XO activity produces superoxide ion (O2•–) and hydrogen peroxide (H2O2), sources of alkylating agents that trigger DNA alkylation damage. MutSa responds to DNA alkylation damage (O6-methylguanine, O6meG) in a MPTAC- and ATAC-dependent manner. DNA alkylation damage signaling by the association of MutSa, MPTAC, and ATAC promotes mevalonate pathways, leading to sterol synthesis and resulting in an anti-inflammation response and a reduction in alkylating agents. XDH loads MOCS2 mRNA onto polysomes, promoting MOCS2 protein synthesis. Therefore, XDH promotes DNA alkylation damage signaling via promotion of MPTAC expression, which is essential for MutSa stability. Overall, in inflammatory environments, XDH is converted into XO, which induces apoptosis of toxic cells carrying mutations via the production of alkylating agents. MPTAC promotes fatty acid β-oxidation, which generates acetyl-CoA in nutritionally challenging environments. Acetyl-CoA is essential for initiation of the mevalonate pathway. MPTAC also maintains cellular levels of SAMe, which is required for methylation at N7G in mRNA. Thus, MOCS2 in MPTAC coordinates the utilization of acetyl-CoA and SAMe.
Paper: Beyond Moco Biosynthesis―Moonlighting Roles of MoaE and MOCS2. Tamaki Suganuma. Molecules. 2022 Jun;27(12):3733. PMC9228816, F2
Pathway figure: Beyond Moco Biosynthesis―Moonlighting Roles of MoaE and MOCS2
